Inhibition of the HRI-mediated signaling by the SIFI complex via ubiquitination of DELE1 and EIF2AK1 by UBR4 and KCMF1 (Human).
Organism: Homo sapiens
Type: Gene Ontology causal activity model

Steps, upstream to downstream:
1. metalloendopeptidase activity, enabled by OMA1 [PMID 32132706, PMID 32132707]
   input: DELE1 [PMID 32132706, PMID 32132707]
   occurs in: mitochondrial intermembrane space [PMID 32132706, PMID 32132707]
   part of: cellular response to stress [PMID 32132706, PMID 32132707]
   small-molecule activator (+): CCCP
   directly positively regulates (+) step 6 (DELE1 protein serine/threonine kinase activator activity) [PMID 32132706, PMID 32132707]
2. ubiquitin protein ligase activity, enabled by UBR4 [PMID 38297121]
   input: EIF2AK1 [PMID 38297121]
   occurs in: cytoplasm [PMID 38297121]
   part of: proteasome-mediated ubiquitin-dependent protein catabolic process (part of negative regulation of HRI-mediated signaling) [PMID 38297121]
   provides input for step 3 (KCMF1 ubiquitin protein ligase activity) [PMID 38297121]
3. ubiquitin protein ligase activity, enabled by KCMF1 [PMID 38297121]
   input: EIF2AK1 [PMID 38297121]
   occurs in: cytoplasm [PMID 38297121]
   part of: proteasome-mediated ubiquitin-dependent protein catabolic process (part of negative regulation of HRI-mediated signaling) [PMID 38297121]
   directly negatively regulates (-) step 7 (EIF2AK1 eukaryotic translation initiation factor 2alpha kinase activity) [PMID 38297121]
4. ubiquitin protein ligase activity, enabled by KCMF1 [PMID 38297121]
   input: DELE1 [PMID 38297121]
   occurs in: cytoplasm [PMID 38297121]
   part of: proteasome-mediated ubiquitin-dependent protein catabolic process (part of negative regulation of HRI-mediated signaling) [PMID 38297121]
   provides input for step 5 (UBR4 ubiquitin-ubiquitin ligase activity) [PMID 38297121]
5. ubiquitin-ubiquitin ligase activity, enabled by UBR4 [PMID 40328314]
   input: DELE1 [PMID 38297121]
   occurs in: cytoplasm [PMID 38297121]
   part of: proteasome-mediated ubiquitin-dependent protein catabolic process (part of negative regulation of HRI-mediated signaling) [PMID 38297121]
   directly negatively regulates (-) step 6 (DELE1 protein serine/threonine kinase activator activity) [PMID 40328314]
6. protein serine/threonine kinase activator activity, enabled by DELE1 [PMID 32132706, PMID 32132707]
   input: EIF2AK1 [PMID 32132706, PMID 32132707]
   occurs in: cytosol [PMID 32132706, PMID 32132707]
   part of: HRI-mediated signaling (part of cellular response to stress) [PMID 32132706, PMID 32132707]
   directly positively regulates (+) step 7 (EIF2AK1 eukaryotic translation initiation factor 2alpha kinase activity) [PMID 32132706, PMID 32132707]
7. eukaryotic translation initiation factor 2alpha kinase activity, enabled by EIF2AK1 [PMID 32132706, PMID 32132707]
   input: EIF2S1 [PMID 32132706, PMID 32132707]
   occurs in: cytosol [PMID 32132706, PMID 32132707]
   part of: HRI-mediated signaling [PMID 32132706, PMID 32132707]
   directly negatively regulates (-) step 8 (EIF2S1 cap-dependent translation initiation factor activity) [PMID 32132706, PMID 32132707]
8. cap-dependent translation initiation factor activity, enabled by EIF2S1 [PMID 16289705]
   occurs in: cytosol [GO_REF:0000024]
   part of: translational initiation [PMID 16289705]

Gene products: DELE1, EIF2AK1, EIF2S1, KCMF1, OMA1, UBR4